Organism: Homo sapiens

Subunits
Histone chaperone ASF1A (ASF1A, UniProt Q9Y294). Histone chaperone that facilitates histone deposition and histone exchange and removal during nucleosome assembly and disassembly. Cooperates with chromatin assembly factor 1 (CAF-1) to promote replication-dependent chromatin assembly and with HIRA to promote replication-independent chromatin assembly. Required for the formation of senescence-associated heterochromatin foci (SAHF) and efficient senescence-associated cell cycle exit.
Histone chaperone ASF1B (ASF1B, UniProt Q9NVP2). Histone chaperone that facilitates histone deposition and histone exchange and removal during nucleosome assembly and disassembly. Cooperates with chromatin assembly factor 1 (CAF-1) to promote replication-dependent chromatin assembly. Does not participate in replication-independent nucleosome deposition which is mediated by ASF1A and HIRA. Required for spermatogenesis.
Histone H3.3 (H3F3A, UniProt P84243). Variant histone H3 which replaces conventional H3 in a wide range of nucleosomes in active genes. Constitutes the predominant form of histone H3 in non-dividing cells and is incorporated into chromatin independently of DNA synthesis. Deposited at sites of nucleosomal displacement throughout transcribed genes, suggesting that it represents an epigenetic imprint of transcriptionally active chromatin. Nucleosomes wrap and compact DNA into chromatin, limiting DNA accessibility to the cellular machineries which require DNA as a template. Histones thereby play a central role in transcription regulation, DNA repair, DNA replication and chromosomal stability. DNA accessibility is regulated via a complex set of post-translational modifications of histones, also called histone code, and nucleosome remodeling.
Histone acetyltransferase type B catalytic subunit (HAT1, UniProt O14929), EC 2.3.1.48. Acetylates soluble but not nucleosomal histone H4 at 'Lys-5' (H4K5ac) and 'Lys-12' (H4K12ac) and, to a lesser extent, acetylates histone H2A at 'Lys-5' (H2AK5ac). Has intrinsic substrate specificity that modifies lysine in recognition sequence GXGKXG. May be involved in nucleosome assembly during DNA replication and repair as part of the histone H3.1 and H3.3 complexes. May play a role in DNA repair in response to free radical damage.
Protein HIRA (HIRA, UniProt P54198). Cooperates with ASF1A to promote replication-independent chromatin assembly. Required for the periodic repression of histone gene transcription during the cell cycle. Required for the formation of senescence-associated heterochromatin foci (SAHF) and efficient senescence-associated cell cycle exit.
Histone H4 (HIST1H4A, UniProt P62805). Core component of nucleosome. Nucleosomes wrap and compact DNA into chromatin, limiting DNA accessibility to the cellular machineries which require DNA as a template. Histones thereby play a central role in transcription regulation, DNA repair, DNA replication and chromosomal stability. DNA accessibility is regulated via a complex set of post-translational modifications of histones, also called histone code, and nucleosome remodeling.
Importin-4 (IPO4, UniProt Q8TEX9). Functions in nuclear protein import as nuclear transport receptor. Serves as receptor for nuclear localization signals (NLS) in cargo substrates. Is thought to mediate docking of the importin/substrate complex to the nuclear pore complex (NPC) through binding to nucleoporin and the complex is subsequently translocated through the pore by an energy requiring, Ran- dependent mechanism. At the nucleoplasmic side of the NPC, Ran binds to the importin, the importin/substrate complex dissociates and importin is re-exported from the nucleus to the cytoplasm where GTP hydrolysis releases Ran. The directionality of nuclear import is thought to be conferred by an asymmetric distribution of the GTP- and GDP-bound forms of Ran between the cytoplasm and nucleus. Mediates the nuclear import of RPS3A. In vitro, mediates the nuclear import of human cytomegalovirus UL84 by recognizing a non-classical NLS
Nuclear autoantigenic sperm protein (NASP, UniProt P49321). Required for DNA replication, normal cell cycle progression and cell proliferation. Forms a cytoplasmic complex with HSP90 and H1 linker histones and stimulates HSP90 ATPase activity. NASP and H1 histone are subsequently released from the complex and translocate to the nucleus where the histone is released for binding to DNA (By similarity).
Histone-binding protein RBBP4 (RBBP4, UniProt Q09028). Core histone-binding subunit that may target chromatin assembly factors, chromatin remodeling factors and histone deacetylases to their histone substrates in a manner that is regulated by nucleosomal DNA. Component of several complexes which regulate chromatin metabolism. These include the chromatin assembly factor 1 (CAF-1) complex, which is required for chromatin assembly following DNA replication and DNA repair; the core histone deacetylase (HDAC) complex, which promotes histone deacetylation and consequent transcriptional repression; the nucleosome remodeling and histone deacetylase complex (the NuRD complex), which promotes transcriptional repression by histone deacetylation and nucleosome remodeling; the PRC2/EED-EZH2 complex, which promotes repression of homeotic genes during development; and the NURF (nucleosome remodeling factor) complex.

Enzyme or complex: Histone H3.3 complex